Reaction: H(+) + octadecanoate + 2-arachidonoyl-sn-glycero-3-phospho-D-myo-inositol 4,5-bisphosphate = 1-octadecanoyl-2-(5Z,8Z,11Z,14Z)-eicosatetraenoyl-sn-glycero-3-phospho-1D-myo-inositol 4,5-bisphosphate + H2O
Mass and charge balanced.
Compounds:
- H(+) (MNXM1; mnx:PROTON), H, charge 1, SMILES [H+]
- octadecanoate (MNXM236; chebi:25629), C18H35O2, charge -1, SMILES CCCCCCCCCCCCCCCCCC(=O)[O-]
- 2-arachidonoyl-sn-glycero-3-phospho-D-myo-inositol 4,5-bisphosphate (MNXM819433; metacycM:CPD-22224), C29H46O18P3, charge -5, SMILES CCCCC/C=C\C/C=C\C/C=C\C/C=C\CCCC(=O)O[C@H](CO)COP(=O)([O-])O[C@@H]1[C@H](O)[C@H](O)[C@@H](OP(=O)([O-])[O-])[C@H](OP(=O)([O-])[O-])[C@H]1O
- 1-octadecanoyl-2-(5Z,8Z,11Z,14Z)-eicosatetraenoyl-sn-glycero-3-phospho-1D-myo-inositol 4,5-bisphosphate (MNXM76797; chebi:77137), C47H80O19P3, charge -5, SMILES CCCCC/C=C\C/C=C\C/C=C\C/C=C\CCCC(=O)O[C@H](COC(=O)CCCCCCCCCCCCCCCCC)COP(=O)([O-])O[C@@H]1[C@H](O)[C@H](O)[C@@H](OP(=O)([O-])[O-])[C@H](OP(=O)([O-])[O-])[C@H]1O
- H2O (WATER; mnx:WATER), H2O, charge 0, SMILES [H]O[H]

The same reaction in each source database:
- MetaCyc: 1-stearoyl-2-arachidonoyl-sn-glycero-3-phospho-1D-myo-inositol 4,5-biphosphate + H2O => 2-arachidonoyl-sn-glycero-3-phospho-D-myo-inositol 4,5-bisphosphate + stearate + H+

Names: phospholipid sn-1 acylhydrolase
EC numbers: 3.1.1.118 (phospholipid sn-1 acylhydrolase)
Source identifiers: MetaCyc RXN-20539
MetaNetX MNXR164889
